Vtc5 Is Localized to the Vacuole Membrane by the Conserved AP-3 Complex
Organism: Saccharomyces cerevisiae S288C
Type: Gene Ontology causal activity model

Activities:
1. activity of CPX-535 [PMID 34544285]
   part of: Golgi to vacuole transport (input VTC5) [PMID 34544285]

Gene products: CPX-535, VTC5